Desmethylxanthohumol (cpd15122) in ModelSEED biochemistry

formula C20H20O5, charge 0, mass 340.0; SMILES CC(C)=CCc1c(O)cc(O)c(C(=O)/C=C/c2ccc(O)cc2)c1O; InChIKey FUSADYLVRMROPL-UXBLZVDNSA-N

Synonyms: (2E)-3-(4-hydroxyphenyl)-1-[2,4,6-trihydroxy-3-(3-methylbut-2-en-1-yl)phenyl]prop-2-en-1-one; 2',4,4',6'-tetrahydroxy-3-prenylchalcone; 3,5-dihydroxy-2-[(2E)-3-(4-hydroxyphenyl)prop-2-enoyl]-6-(3-methylbut-2-en-1-yl)phenolate

KEGG C16416; MetaCyc CPD-7120; ChEBI 134302

Formed in:
- DMAPP + Isosalipurpol => PPi + Desmethylxanthohumol (rxn07793, EC 2.5.1.-)
- Xanthohumol => Desmethylxanthohumol (rxn07794, EC 2.1.1.-)
- 3 H+ + DMAPP + Apigenin <=> PPi + Desmethylxanthohumol (rxn42995)
Consumed in:
- S-Adenosyl-L-methionine + Desmethylxanthohumol <=> S-Adenosyl-homocysteine + H+ + Xanthohumol (rxn24462, EC 2.1.1.-, 2.1.1.338)